Chemokine signaling (part 1 of 2)
Homo sapiens pathway, WikiPathways WP3929
This pathway was inferred from Mus musculus pathway "Chemokine signaling pathway", WP2292 revision 89521, with a 91.0% conversion rate.
Classified as: chemokine mediated signaling pathway

Chemokines are small  cytokines, or signaling proteins, secreted by cells. A major rol of chemokines is to act as chemoattractants in guiding migration of cells. Chemokine signals are transduced by G-protein coupled receptors, which dissociate to activate diverse downstream pathways resulting in cellular polarization and actin reorganization.

This pathway was adapted from KEGG.

Proteins on this pathway have targeted assays available via the CPTAC Assay Portal.

Interactions (the order is not curated; it follows the arrows of the diagram):
1. mmu:100039053 mmu:100039863 mmu:100504977 mmu:14825 mmu:15945 mmu:16963 mmu:17329 mmu:18829 mmu:20290 mmu:20292 mmu:20293 mmu:20295 mmu:20296 mmu:20297 mmu:20299 mmu:20300 mmu:20301 mmu:20302 mmu:20303 mmu:20304 mmu:20305 mmu:20306 mmu:20307 mmu:20308 mmu:20309 mmu:20310 mmu:20311 mmu:20312 mmu:20315 mmu:24047 mmu:541307 mmu:55985 mmu:56066 mmu:56221 mmu:56744 mmu:56838 mmu:57266 mmu:57349 mmu:65956 mmu:66102 (CXCL16, CCL27, CCL22, CCL17, PPBP, CCL4, CCL7, CXCL11, CCL15, CX3CL1, PF4, CXCL5, CCL1, CCL11, CXCL9, CXCL14, Ccl8, CCL21, XCL1, CXCL12, CXCL3, CXCL10, CCL24, CCL3, CCL28, Ccl2, Cxcl15, CCL19, CCL25, c-C motif chemokine 12-like, CXCL13, CCL26, CCL5, CCL20) -> mmu:12145 mmu:12458 mmu:12765 mmu:12766 mmu:12767 mmu:12768 mmu:12769 mmu:12770 mmu:12771 mmu:12772 mmu:12773 mmu:12774 mmu:12775 mmu:12776 mmu:12777 mmu:13051 mmu:227288 mmu:23832 mmu:80901 (CX3CR1, CCR8, CCR1, CCR3, XCR1, CCR10, CCR7, CXCR6, CCR4, CXCR4, CXCR3, CCR2, CCR6, CCR9, CXCR2, CXCR5) (dashed line; PPrel;2;1; activation; -->)
2. mmu:12145 mmu:12458 mmu:12765 mmu:12766 mmu:12767 mmu:12768 mmu:12769 mmu:12770 mmu:12771 mmu:12772 mmu:12773 mmu:12774 mmu:12775 mmu:12776 mmu:12777 mmu:13051 mmu:227288 mmu:23832 mmu:80901 (CX3CR1, CCR8, CCR1, CCR3, XCR1, CCR10, CCR7, CXCR6, CCR4, CXCR4, CXCR3, CCR2, CCR6, CCR9, CXCR2, CXCR5) -> mmu:16452 mmu:16453 (JAK2, JAK3) (dashed line; PPrel;1;3; activation; -->)
3. mmu:12145 mmu:12458 mmu:12765 mmu:12766 mmu:12767 mmu:12768 mmu:12769 mmu:12770 mmu:12771 mmu:12772 mmu:12773 mmu:12774 mmu:12775 mmu:12776 mmu:12777 mmu:13051 mmu:227288 mmu:23832 mmu:80901 (CX3CR1, CCR8, CCR1, CCR3, XCR1, CCR10, CCR7, CXCR6, CCR4, CXCR4, CXCR3, CCR2, CCR6, CCR9, CXCR2, CXCR5) -> mmu:14677 mmu:14678 mmu:14679 (GNAI2, GNAI3, GNAI1) (dashed line; PPrel;1;17; activation; -->)
4. mmu:16452 mmu:16453 (JAK2, JAK3) -> mmu:20846 mmu:20847 mmu:20848 mmu:20851 (STAT1, STAT2, STAT5B, STAT3) (dashed line; PPrel;3;43; activation; -->)
5. mmu:20846 mmu:20847 mmu:20848 mmu:20851 (STAT1, STAT2, STAT5B, STAT3) drives transcription or translation of Cytokine production Cellular growth and differentiation Cell survival Migration Apoptosis
6. mmu:14677 mmu:14678 mmu:14679 (GNAI2, GNAI3, GNAI1) -| mmu:104110 mmu:104111 mmu:11512 mmu:11513 mmu:11514 mmu:11515 mmu:210044 mmu:224129 mmu:432530 (ADCY2, ADCY5, ADCY7, ADCY3, ADCY4, ADCY8, ADCY9, ADCY1, ADCY6) (PPrel;17;30; inhibition; --|)
7. mmu:14677 mmu:14678 mmu:14679 (GNAI2, GNAI3, GNAI1) -> mmu:12988 mmu:14191 mmu:15162 mmu:17096 mmu:666513 (Gm11787, CSK, LYN, FGR, HCK) (dashed line; PPrel;17;7; activation; -->)
8. mmu:14677 mmu:14678 mmu:14679 (GNAI2, GNAI3, GNAI1) is linked to mmu:100042311 mmu:100043318 mmu:100043507 mmu:100503710 mmu:14688 mmu:14693 mmu:14695 mmu:14696 mmu:14697 mmu:14699 mmu:14700 mmu:14701 mmu:14702 mmu:14704 mmu:14706 mmu:14707 mmu:14708 mmu:14709 mmu:14710 mmu:436049 mmu:64337 mmu:66066 (GNGT2, GNG4, GNG10, Gm5741, GNB5, GNG5, GNB3, GNG11, GNG2, GNG7, GNB1, Gm4356, GNG12, guanine nucleotide-binding protein G(I)/G(S)/G(O) subunit gamma-12-like, GNG8, GNGT1, GNB4, Gm3785, GNG13, GNB2, GNG3) (PPrel;17;18; dissociation; -+-)
9. mmu:104110 mmu:104111 mmu:11512 mmu:11513 mmu:11514 mmu:11515 mmu:210044 mmu:224129 mmu:432530 (ADCY2, ADCY5, ADCY7, ADCY3, ADCY4, ADCY8, ADCY9, ADCY1, ADCY6) -> mmu:18747 mmu:18749 mmu:19108 (PRKACG, PRKACB, PRKX) (PPrel;30;40; compound; 39)
10. mmu:12988 mmu:14191 mmu:15162 mmu:17096 mmu:666513 (Gm11787, CSK, LYN, FGR, HCK) -> mmu:20416 mmu:20418 mmu:216148 mmu:271849 (SHC1, SHC3, SHC2, SHC4) (dashed line; PPrel;7;16; activation; -->)
11. mmu:12988 mmu:14191 mmu:15162 mmu:17096 mmu:666513 (Gm11787, CSK, LYN, FGR, HCK) -> mmu:18706 mmu:18707 mmu:18708 mmu:18709 mmu:18710 mmu:30955 mmu:320207 mmu:74769 (PIK3R1, PIK3R2, PIK3R3, PIK3CB, PIK3CD, PIK3R5, PIK3CA, PIK3CG) (dashed line; PPrel;7;10; activation; -->)
12. mmu:12988 mmu:14191 mmu:15162 mmu:17096 mmu:666513 (Gm11787, CSK, LYN, FGR, HCK) -> ITK (dashed line; PPrel;7;28; activation; -->)
13. mmu:12988 mmu:14191 mmu:15162 mmu:17096 mmu:666513 (Gm11787, CSK, LYN, FGR, HCK) -> PTK2B (dashed line; PPrel;7;41; activation; -->)
14. mmu:12988 mmu:14191 mmu:15162 mmu:17096 mmu:666513 (Gm11787, CSK, LYN, FGR, HCK) -> PTK2 (dashed line; PPrel;7;6; activation; -->)
15. mmu:20416 mmu:20418 mmu:216148 mmu:271849 (SHC1, SHC3, SHC2, SHC4) is linked to GRB2 (PPrel;16;19; binding/association; ---)
16. GRB2 is linked to mmu:20662 mmu:20663 (SOS1, SOS2) (PPrel;19;58; binding/association; ---)
17. mmu:20662 mmu:20663 (SOS1, SOS2) -> mmu:15461 mmu:16653 mmu:18176 (KRAS, HRAS, NRAS) (dashed line; PPrel;58;46; activation; -->)
18. mmu:15461 mmu:16653 mmu:18176 (KRAS, HRAS, NRAS) -> mmu:109880 mmu:110157 (RAF1, BRAF) (dashed line; PPrel;46;48; activation; -->)
19. mmu:109880 mmu:110157 (RAF1, BRAF) -> MAP2K1 (dashed line; PPrel;48;47; activation; -->)
20. MAP2K1 -> mmu:26413 mmu:26417 (MAPK1, MAPK3) (dashed line; PPrel;47;44; activation; -->)
21. mmu:26413 mmu:26417 (MAPK1, MAPK3) drives transcription or translation of Cytokine production Cellular growth and differentiation Cell survival Migration Apoptosis
22. mmu:18706 mmu:18707 mmu:18708 mmu:18709 mmu:18710 mmu:30955 mmu:320207 mmu:74769 (PIK3R1, PIK3R2, PIK3R3, PIK3CB, PIK3CD, PIK3R5, PIK3CA, PIK3CG) -> mmu:15461 mmu:16653 mmu:18176 (KRAS, HRAS, NRAS) (dashed line; PPrel;10;46; activation; -->)
23. mmu:18706 mmu:18707 mmu:18708 mmu:18709 mmu:18710 mmu:30955 mmu:320207 mmu:74769 (PIK3R1, PIK3R2, PIK3R3, PIK3CB, PIK3CD, PIK3R5, PIK3CA, PIK3CG) -> PRKCZ (dashed line; PPrel;10;52; activation; -->)
24. mmu:18706 mmu:18707 mmu:18708 mmu:18709 mmu:18710 mmu:30955 mmu:320207 mmu:74769 (PIK3R1, PIK3R2, PIK3R3, PIK3CB, PIK3CD, PIK3R5, PIK3CA, PIK3CG) -> mmu:11651 mmu:11652 mmu:23797 (AKT2, AKT3, AKT1) (PPrel;10;45; compound; 62)
25. mmu:18706 mmu:18707 mmu:18708 mmu:18709 mmu:18710 mmu:30955 mmu:320207 mmu:74769 (PIK3R1, PIK3R2, PIK3R3, PIK3CB, PIK3CD, PIK3R5, PIK3CA, PIK3CG) -> PREX1 (PPrel;10;57; compound; 62)
26. mmu:18706 mmu:18707 mmu:18708 mmu:18709 mmu:18710 mmu:30955 mmu:320207 mmu:74769 (PIK3R1, PIK3R2, PIK3R3, PIK3CB, PIK3CD, PIK3R5, PIK3CA, PIK3CG) -> ITK (dashed line; PPrel;10;28; activation; -->)
27. mmu:18706 mmu:18707 mmu:18708 mmu:18709 mmu:18710 mmu:30955 mmu:320207 mmu:74769 (PIK3R1, PIK3R2, PIK3R3, PIK3CB, PIK3CD, PIK3R5, PIK3CA, PIK3CG) -> PTK2 (dashed line; PPrel;10;6; activation; -->)
28. PRKCZ -> mmu:26413 mmu:26417 (MAPK1, MAPK3) (dashed line; PPrel;52;44; activation; -->)
29. mmu:11651 mmu:11652 mmu:23797 (AKT2, AKT3, AKT1) -| FOXO3 (PPrel;45;59; inhibition; --|)
30. mmu:11651 mmu:11652 mmu:23797 (AKT2, AKT3, AKT1) -> mmu:12675 mmu:16150 mmu:16151 (CHUK, IKBKB, IKBKG) (PPrel;45;54; phosphorylation; +p)
31. mmu:11651 mmu:11652 mmu:23797 (AKT2, AKT3, AKT1) -| mmu:56637 mmu:606496 (GSK3B, AC006486.9) (PPrel;45;60; inhibition; --|)
32. FOXO3 drives transcription or translation of Cytokine production Cellular growth and differentiation Cell survival Migration Apoptosis
33. mmu:12675 mmu:16150 mmu:16151 (CHUK, IKBKB, IKBKG) -> mmu:18035 mmu:18036 (NFKBIA, NFKBIB) (PPrel;54;55; phosphorylation; +p)
34. mmu:18035 mmu:18036 (NFKBIA, NFKBIB) is linked to mmu:18033 mmu:19697 (NFKB1, RELA) (PPrel;55;53; dissociation; -+-)
35. mmu:18035 mmu:18036 (NFKBIA, NFKBIB) stimulates Ubiquitin mediated proteolysis (dashed line)
36. mmu:18033 mmu:19697 (NFKB1, RELA) drives transcription or translation of Cytokine production Cellular growth and differentiation Cell survival Migration Apoptosis
37. PREX1 -> mmu:19353 mmu:19354 (RAC2, RAC1) (dashed line; PPrel;57;51; activation; -->)
38. mmu:19353 mmu:19354 (RAC2, RAC1) stimulates Regulation of actin cytoskeleton (dashed line)
39. mmu:19353 mmu:19354 (RAC2, RAC1) -> PAK1 (dashed line; PPrel;51;42; activation; -->)
40. PAK1 stimulates Regulation of actin cytoskeleton
41. ITK -> mmu:22324 mmu:22325 mmu:57257 (VAV2, VAV1, VAV3) (dashed line; PPrel;28;27; activation; -->)
42. mmu:22324 mmu:22325 mmu:57257 (VAV2, VAV1, VAV3) -> mmu:19353 mmu:19354 (RAC2, RAC1) (dashed line; PPrel;27;51; activation; -->)
43. mmu:22324 mmu:22325 mmu:57257 (VAV2, VAV1, VAV3) -> CDC42 (dashed line; PPrel;27;29; activation; -->)
44. mmu:22324 mmu:22325 mmu:57257 (VAV2, VAV1, VAV3) -> mmu:11848 mmu:433749 (Gm12844, Rhoa) (dashed line; PPrel;27;9; activation; -->)
45. CDC42 -> PAK1 (dashed line; PPrel;29;42; activation; -->)
46. CDC42 -> mmu:22376 mmu:73178 (WASL, WAS) (dashed line; PPrel;29;33; activation; -->)
47. mmu:22376 mmu:73178 (WASL, WAS) stimulates Regulation of actin cytoskeleton (dashed line)
48. mmu:11848 mmu:433749 (Gm12844, Rhoa) -> mmu:19877 mmu:19878 (ROCK1, ROCK2) (dashed line; PPrel;9;25; activation; -->)
49. mmu:19877 mmu:19878 (ROCK1, ROCK2) stimulates Regulation of actin cytoskeleton (dashed line)
50. PTK2 -> PXN (dashed line; PPrel;6;8; activation; -->)
51. PTK2 is linked to BCAR1 (PPrel;6;20; binding/association; ---)
52. BCAR1 is linked to mmu:12928 mmu:12929 (CRKL, CRK) (PPrel;20;22; binding/association; ---)
53. mmu:12928 mmu:12929 (CRKL, CRK) stimulates Regulation of actin cytoskeleton (dashed line)
54. PTK2B is linked to PXN (PPrel;41;8; binding/association; ---)
55. PTK2B is linked to mmu:12928 mmu:12929 (CRKL, CRK) (PPrel;41;22; binding/association; ---)
56. mmu:100042311 mmu:100043318 mmu:100043507 mmu:100503710 mmu:14688 mmu:14693 mmu:14695 mmu:14696 mmu:14697 mmu:14699 mmu:14700 mmu:14701 mmu:14702 mmu:14704 mmu:14706 mmu:14707 mmu:14708 mmu:14709 mmu:14710 mmu:436049 mmu:64337 mmu:66066 (GNGT2, GNG4, GNG10, Gm5741, GNB5, GNG5, GNB3, GNG11, GNG2, GNG7, GNB1, Gm4356, GNG12, guanine nucleotide-binding protein G(I)/G(S)/G(O) subunit gamma-12-like, GNG8, GNGT1, GNB4, Gm3785, GNG13, GNB2, GNG3) -> mmu:18706 mmu:18707 mmu:18708 mmu:18709 mmu:18710 mmu:30955 mmu:320207 mmu:74769 (PIK3R1, PIK3R2, PIK3R3, PIK3CB, PIK3CD, PIK3R5, PIK3CA, PIK3CG) (dashed line; PPrel;18;10; activation; -->)
57. mmu:100042311 mmu:100043318 mmu:100043507 mmu:100503710 mmu:14688 mmu:14693 mmu:14695 mmu:14696 mmu:14697 mmu:14699 mmu:14700 mmu:14701 mmu:14702 mmu:14704 mmu:14706 mmu:14707 mmu:14708 mmu:14709 mmu:14710 mmu:436049 mmu:64337 mmu:66066 (GNGT2, GNG4, GNG10, Gm5741, GNB5, GNG5, GNB3, GNG11, GNG2, GNG7, GNB1, Gm4356, GNG12, guanine nucleotide-binding protein G(I)/G(S)/G(O) subunit gamma-12-like, GNG8, GNGT1, GNB4, Gm3785, GNG13, GNB2, GNG3) -> PREX1 (dashed line; PPrel;18;57; activation; -->)
58. mmu:100042311 mmu:100043318 mmu:100043507 mmu:100503710 mmu:14688 mmu:14693 mmu:14695 mmu:14696 mmu:14697 mmu:14699 mmu:14700 mmu:14701 mmu:14702 mmu:14704 mmu:14706 mmu:14707 mmu:14708 mmu:14709 mmu:14710 mmu:436049 mmu:64337 mmu:66066 (GNGT2, GNG4, GNG10, Gm5741, GNB5, GNG5, GNB3, GNG11, GNG2, GNG7, GNB1, Gm4356, GNG12, guanine nucleotide-binding protein G(I)/G(S)/G(O) subunit gamma-12-like, GNG8, GNGT1, GNB4, Gm3785, GNG13, GNB2, GNG3) -> mmu:18795 mmu:18796 mmu:18797 mmu:18798 (PLCB4, PLCB3, PLCB2, PLCB1 (LOC105372522)) (dashed line; PPrel;18;11; activation; -->)
59. mmu:18795 mmu:18796 mmu:18797 mmu:18798 (PLCB4, PLCB3, PLCB2, PLCB1 (LOC105372522)) -> D-myo-Inositol 1,4,5-trisphosphate (dashed line; PCrel;11;13; activation; -->)
60. mmu:18795 mmu:18796 mmu:18797 mmu:18798 (PLCB4, PLCB3, PLCB2, PLCB1 (LOC105372522)) -> mmu:18751 mmu:18753 (PRKCB, PRKCD) (PPrel;11;34; compound; 12)
61. mmu:18795 mmu:18796 mmu:18797 mmu:18798 (PLCB4, PLCB3, PLCB2, PLCB1 (LOC105372522)) -> Diacylglycerol (PPrel;11;34; compound; 12)
62. D-myo-Inositol 1,4,5-trisphosphate -> Calcium (dashed line; PCrel;11;13; activation; -->)
63. Calcium -> RASGRP2 (dashed line; PCrel;14;31; activation; -->)
64. Calcium -> mmu:18751 mmu:18753 (PRKCB, PRKCD) (dashed line; PCrel;14;34; activation; -->)
65. RASGRP2 -> mmu:109905 mmu:215449 (RAP1A, RAP1B) (dashed line; PPrel;31;32; activation; -->)
66. mmu:109905 mmu:215449 (RAP1A, RAP1B) -> CDC42 (dashed line; PPrel;32;29; activation; -->)
67. mmu:18751 mmu:18753 (PRKCB, PRKCD) -> Degradation Chemotaxis NO induction (dashed line; PPrel;34;38; activation; -->)
68. mmu:18751 mmu:18753 (PRKCB, PRKCD) -> NCF1 (dashed line; PPrel;34;38; activation; -->)
69. NCF1 -> ROS production (dashed line; PPrel;34;38; activation; -->)
70. Diacylglycerol -> RASGRP2 (dashed line; PCrel;12;31; activation; -->)
71. Diacylglycerol -> mmu:18751 mmu:18753 (PRKCB, PRKCD) (PPrel;11;34; compound; 12)
72. mmu:110355 mmu:14772 mmu:14773 mmu:24013 mmu:26385 (GRK2, GRK6, GRK4, GRK1, GRK5) -> mmu:12145 mmu:12458 mmu:12765 mmu:12766 mmu:12767 mmu:12768 mmu:12769 mmu:12770 mmu:12771 mmu:12772 mmu:12773 mmu:12774 mmu:12775 mmu:12776 mmu:12777 mmu:13051 mmu:227288 mmu:23832 mmu:80901 (CX3CR1, CCR8, CCR1, CCR3, XCR1, CCR10, CCR7, CXCR6, CCR4, CXCR4, CXCR3, CCR2, CCR6, CCR9, CXCR2, CXCR5) (PPrel;23;1; phosphorylation; +p)
73. mmu:109689 mmu:216869 (ARRB2, ARRB1) is linked to mmu:12145 mmu:12458 mmu:12765 mmu:12766 mmu:12767 mmu:12768 mmu:12769 mmu:12770 mmu:12771 mmu:12772 mmu:12773 mmu:12774 mmu:12775 mmu:12776 mmu:12777 mmu:13051 mmu:227288 mmu:23832 mmu:80901 (CX3CR1, CCR8, CCR1, CCR3, XCR1, CCR10, CCR7, CXCR6, CCR4, CXCR4, CXCR3, CCR2, CCR6, CCR9, CXCR2, CXCR5) (PPrel;24;1; binding/association; ---)
74. mmu:109689 mmu:216869 (ARRB2, ARRB1) -> Receptor internalization (dashed line; PPrel;34;38; activation; -->)
75. mmu:21844 mmu:24001 (TIAM1, TIAM2) -> mmu:19353 mmu:19354 (RAC2, RAC1) (dashed line; PPrel;37;51; activation; -->)

Also drawn, without a connecting line: Jak-STAT signaling pathway; MAPK signaling pathway; 3',5'-Cyclic AMP; Phosphatidylinositol-3,4,5-trisphosphate; DOCK2; ELMO1; Leukocyte transendothelial migration; PARD3; PRKCZ

Genes and proteins (169): CX3CR1, ARRB2, CXCL16, GNGT2, CCL27, CRKL, GNG4, CCL22, PIK3R1, VAV2, FOXO3, PRKACG, ADCY2, CCL17, GSK3B, PPBP, CRK, GNG10, PRKCB, GNAI2, RAC2, RAC1, JAK2, CDC42, RAF1, PREX1, CCL4, GNB5, PIK3R2, GNG5, CCR8, CCL7, NFKB1, CHUK, CXCL11, PTK2, CSK, TIAM1, GNB3, PIK3R3, PLCB4, DOCK2, BRAF, CCR1, CCL15, CX3CL1, LYN, PRKACB, ADCY5, CCR3, XCR1, PXN, SHC1, CCR10, GNG11, PF4, JAK3, PAK1, WASL, CXCL5, BCAR1, GNG2, RASGRP2, STAT1, SHC3, PIK3CB, CCL1, PIK3CD, CCR7, AC006486.9, GRK2, VAV1, STAT2, CCL11, GRK6, PLCB3, CXCL9, SHC2, PIK3R5, CXCR6, CXCL14, CCL8, GNAI3, STAT5B, CCR4, SHC4, GNG7, CXCR4, GNB1, MAPK1, PRKCZ, ITK, GRB2, PIK3CA, ROCK1, PRKX, ROCK2, CCL21, RELA, SOS1, CXCR3, GNG12, GNG8, ADCY7, RAP1A, KRAS, XCL1, SOS2, PLCB2, AKT2, CCR2, CXCL12, CXCL3, NCF1, GNGT1, CXCL10, CCL24, GRK4, CCR6, CCL3, AKT3, CCR9, LOC105372522, IKBKB, HRAS, CCL28, PARD3, TIAM2, CCL2, AKT1, CXCR2, VAV3, NRAS, FGR, PTK2B, GNB4, WAS, CCL19, CCL25, MAPK3, ADCY3, GRK1, ADCY4, ADCY8, GNG13, RHOA, ELMO1, HCK, CXCL13, GNAI1, NFKBIA, STAT3, CXCR5, CCL26, ADCY9, MAP2K1, PRKCD, GNB2, CCL5, NFKBIB, GRK5, RAP1B, ARRB1, IKBKG, ADCY1, CCL20, GNG3, ADCY6, PIK3CG

Metabolites: Calcium, Phosphatidylinositol-3,4,5-trisphosphate, D-myo-Inositol 1,4,5-trisphosphate, 3',5'-Cyclic AMP, Diacylglycerol

Linked pathways: Cytokine-cytokine receptor interaction
Diagram labels: Migration Chemotaxis Cellular shape changes Metestasis Degranulation ROS production
Notes on components:
- CX3CR1: Original kegg element: gene;1;mmu:12145 mmu:12458 mmu:12765 mmu:12766 mmu:12767 mmu:12768 mmu:12769 mmu:12770 mmu:12771 mmu:12772 mmu:12773 mmu:12774 mmu:12775 mmu:12776 mmu:12777 mmu:13051 mmu:227288 mmu:23832 mmu:80901
- ARRB2: Original kegg element: gene;24;mmu:109689 mmu:216869
- CXCL16: Original kegg element: gene;2;mmu:100039053 mmu:100039863 mmu:100504977 mmu:14825 mmu:15945 mmu:16963 mmu:17329 mmu:18829 mmu:20290 mmu:20292 mmu:20293 mmu:20295 mmu:20296 mmu:20297 mmu:20299 mmu:20300 mmu:20301 mmu:20302 mmu:20303 mmu:20304 mmu:20305 mmu:20306 mmu:20307 mmu:20308 mmu:20309 mmu:20310 mmu:20311 mmu:20312 mmu:20315 mmu:24047 mmu:541307 mmu:55985 mmu:56066 mmu:56221 mmu:56744 mmu:56838 mmu:57266 mmu:57349 mmu:65956 mmu:66102
- GNGT2: Original kegg element: gene;18;mmu:100042311 mmu:100043318 mmu:100043507 mmu:100503710 mmu:14688 mmu:14693 mmu:14695 mmu:14696 mmu:14697 mmu:14699 mmu:14700 mmu:14701 mmu:14702 mmu:14704 mmu:14706 mmu:14707 mmu:14708 mmu:14709 mmu:14710 mmu:436049 mmu:64337 mmu:66066
- CCL27: Original kegg element: gene;2;mmu:100039053 mmu:100039863 mmu:100504977 mmu:14825 mmu:15945 mmu:16963 mmu:17329 mmu:18829 mmu:20290 mmu:20292 mmu:20293 mmu:20295 mmu:20296 mmu:20297 mmu:20299 mmu:20300 mmu:20301 mmu:20302 mmu:20303 mmu:20304 mmu:20305 mmu:20306 mmu:20307 mmu:20308 mmu:20309 mmu:20310 mmu:20311 mmu:20312 mmu:20315 mmu:24047 mmu:541307 mmu:55985 mmu:56066 mmu:56221 mmu:56744 mmu:56838 mmu:57266 mmu:57349 mmu:65956 mmu:66102
- CRKL: Original kegg element: gene;22;mmu:12928 mmu:12929
- GNG4: Original kegg element: gene;18;mmu:100042311 mmu:100043318 mmu:100043507 mmu:100503710 mmu:14688 mmu:14693 mmu:14695 mmu:14696 mmu:14697 mmu:14699 mmu:14700 mmu:14701 mmu:14702 mmu:14704 mmu:14706 mmu:14707 mmu:14708 mmu:14709 mmu:14710 mmu:436049 mmu:64337 mmu:66066
- CCL22: Original kegg element: gene;2;mmu:100039053 mmu:100039863 mmu:100504977 mmu:14825 mmu:15945 mmu:16963 mmu:17329 mmu:18829 mmu:20290 mmu:20292 mmu:20293 mmu:20295 mmu:20296 mmu:20297 mmu:20299 mmu:20300 mmu:20301 mmu:20302 mmu:20303 mmu:20304 mmu:20305 mmu:20306 mmu:20307 mmu:20308 mmu:20309 mmu:20310 mmu:20311 mmu:20312 mmu:20315 mmu:24047 mmu:541307 mmu:55985 mmu:56066 mmu:56221 mmu:56744 mmu:56838 mmu:57266 mmu:57349 mmu:65956 mmu:66102
- PIK3R1: Original kegg element: gene;10;mmu:18706 mmu:18707 mmu:18708 mmu:18709 mmu:18710 mmu:30955 mmu:320207 mmu:74769
- VAV2: Original kegg element: gene;27;mmu:22324 mmu:22325 mmu:57257
- FOXO3: Original kegg element: gene;59;mmu:56484
- PRKACG: Original kegg element: gene;40;mmu:18747 mmu:18749 mmu:19108
- ADCY2: Original kegg element: gene;30;mmu:104110 mmu:104111 mmu:11512 mmu:11513 mmu:11514 mmu:11515 mmu:210044 mmu:224129 mmu:432530
- CCL17: Original kegg element: gene;2;mmu:100039053 mmu:100039863 mmu:100504977 mmu:14825 mmu:15945 mmu:16963 mmu:17329 mmu:18829 mmu:20290 mmu:20292 mmu:20293 mmu:20295 mmu:20296 mmu:20297 mmu:20299 mmu:20300 mmu:20301 mmu:20302 mmu:20303 mmu:20304 mmu:20305 mmu:20306 mmu:20307 mmu:20308 mmu:20309 mmu:20310 mmu:20311 mmu:20312 mmu:20315 mmu:24047 mmu:541307 mmu:55985 mmu:56066 mmu:56221 mmu:56744 mmu:56838 mmu:57266 mmu:57349 mmu:65956 mmu:66102
- GSK3B: Original kegg element: gene;60;mmu:56637 mmu:606496
- Gm11787: Original kegg element: gene;7;mmu:12988 mmu:14191 mmu:15162 mmu:17096 mmu:666513
- PPBP: Original kegg element: gene;2;mmu:100039053 mmu:100039863 mmu:100504977 mmu:14825 mmu:15945 mmu:16963 mmu:17329 mmu:18829 mmu:20290 mmu:20292 mmu:20293 mmu:20295 mmu:20296 mmu:20297 mmu:20299 mmu:20300 mmu:20301 mmu:20302 mmu:20303 mmu:20304 mmu:20305 mmu:20306 mmu:20307 mmu:20308 mmu:20309 mmu:20310 mmu:20311 mmu:20312 mmu:20315 mmu:24047 mmu:541307 mmu:55985 mmu:56066 mmu:56221 mmu:56744 mmu:56838 mmu:57266 mmu:57349 mmu:65956 mmu:66102
- CRK: Original kegg element: gene;22;mmu:12928 mmu:12929
- GNG10: Original kegg element: gene;18;mmu:100042311 mmu:100043318 mmu:100043507 mmu:100503710 mmu:14688 mmu:14693 mmu:14695 mmu:14696 mmu:14697 mmu:14699 mmu:14700 mmu:14701 mmu:14702 mmu:14704 mmu:14706 mmu:14707 mmu:14708 mmu:14709 mmu:14710 mmu:436049 mmu:64337 mmu:66066
- PRKCB: Original kegg element: gene;34;mmu:18751 mmu:18753
- GNAI2: Original kegg element: gene;17;mmu:14677 mmu:14678 mmu:14679
- RAC2: Original kegg element: gene;51;mmu:19353 mmu:19354
- RAC1: Original kegg element: gene;51;mmu:19353 mmu:19354
- JAK2: Original kegg element: gene;3;mmu:16452 mmu:16453
- CDC42: Original kegg element: gene;29;mmu:12540
- RAF1: Original kegg element: gene;48;mmu:109880 mmu:110157
- Gm5741: Original kegg element: gene;18;mmu:100042311 mmu:100043318 mmu:100043507 mmu:100503710 mmu:14688 mmu:14693 mmu:14695 mmu:14696 mmu:14697 mmu:14699 mmu:14700 mmu:14701 mmu:14702 mmu:14704 mmu:14706 mmu:14707 mmu:14708 mmu:14709 mmu:14710 mmu:436049 mmu:64337 mmu:66066
- PREX1: Original kegg element: gene;57;mmu:277360
- CCL4: Original kegg element: gene;2;mmu:100039053 mmu:100039863 mmu:100504977 mmu:14825 mmu:15945 mmu:16963 mmu:17329 mmu:18829 mmu:20290 mmu:20292 mmu:20293 mmu:20295 mmu:20296 mmu:20297 mmu:20299 mmu:20300 mmu:20301 mmu:20302 mmu:20303 mmu:20304 mmu:20305 mmu:20306 mmu:20307 mmu:20308 mmu:20309 mmu:20310 mmu:20311 mmu:20312 mmu:20315 mmu:24047 mmu:541307 mmu:55985 mmu:56066 mmu:56221 mmu:56744 mmu:56838 mmu:57266 mmu:57349 mmu:65956 mmu:66102
- GNB5: Original kegg element: gene;18;mmu:100042311 mmu:100043318 mmu:100043507 mmu:100503710 mmu:14688 mmu:14693 mmu:14695 mmu:14696 mmu:14697 mmu:14699 mmu:14700 mmu:14701 mmu:14702 mmu:14704 mmu:14706 mmu:14707 mmu:14708 mmu:14709 mmu:14710 mmu:436049 mmu:64337 mmu:66066
- PIK3R2: Original kegg element: gene;10;mmu:18706 mmu:18707 mmu:18708 mmu:18709 mmu:18710 mmu:30955 mmu:320207 mmu:74769
- GNG5: Original kegg element: gene;18;mmu:100042311 mmu:100043318 mmu:100043507 mmu:100503710 mmu:14688 mmu:14693 mmu:14695 mmu:14696 mmu:14697 mmu:14699 mmu:14700 mmu:14701 mmu:14702 mmu:14704 mmu:14706 mmu:14707 mmu:14708 mmu:14709 mmu:14710 mmu:436049 mmu:64337 mmu:66066
- CCR8: Original kegg element: gene;1;mmu:12145 mmu:12458 mmu:12765 mmu:12766 mmu:12767 mmu:12768 mmu:12769 mmu:12770 mmu:12771 mmu:12772 mmu:12773 mmu:12774 mmu:12775 mmu:12776 mmu:12777 mmu:13051 mmu:227288 mmu:23832 mmu:80901
- CCL7: Original kegg element: gene;2;mmu:100039053 mmu:100039863 mmu:100504977 mmu:14825 mmu:15945 mmu:16963 mmu:17329 mmu:18829 mmu:20290 mmu:20292 mmu:20293 mmu:20295 mmu:20296 mmu:20297 mmu:20299 mmu:20300 mmu:20301 mmu:20302 mmu:20303 mmu:20304 mmu:20305 mmu:20306 mmu:20307 mmu:20308 mmu:20309 mmu:20310 mmu:20311 mmu:20312 mmu:20315 mmu:24047 mmu:541307 mmu:55985 mmu:56066 mmu:56221 mmu:56744 mmu:56838 mmu:57266 mmu:57349 mmu:65956 mmu:66102
- NFKB1: Original kegg element: gene;53;mmu:18033 mmu:19697
- CHUK: Original kegg element: gene;54;mmu:12675 mmu:16150 mmu:16151
- MAPK signaling pathway: Original kegg element: map;56;path:mmu04010
- CXCL11: Original kegg element: gene;2;mmu:100039053 mmu:100039863 mmu:100504977 mmu:14825 mmu:15945 mmu:16963 mmu:17329 mmu:18829 mmu:20290 mmu:20292 mmu:20293 mmu:20295 mmu:20296 mmu:20297 mmu:20299 mmu:20300 mmu:20301 mmu:20302 mmu:20303 mmu:20304 mmu:20305 mmu:20306 mmu:20307 mmu:20308 mmu:20309 mmu:20310 mmu:20311 mmu:20312 mmu:20315 mmu:24047 mmu:541307 mmu:55985 mmu:56066 mmu:56221 mmu:56744 mmu:56838 mmu:57266 mmu:57349 mmu:65956 mmu:66102
- PTK2: Original kegg element: gene;6;mmu:14083
- CSK: Original kegg element: gene;7;mmu:12988 mmu:14191 mmu:15162 mmu:17096 mmu:666513
- TIAM1: Original kegg element: gene;37;mmu:21844 mmu:24001
- GNB3: Original kegg element: gene;18;mmu:100042311 mmu:100043318 mmu:100043507 mmu:100503710 mmu:14688 mmu:14693 mmu:14695 mmu:14696 mmu:14697 mmu:14699 mmu:14700 mmu:14701 mmu:14702 mmu:14704 mmu:14706 mmu:14707 mmu:14708 mmu:14709 mmu:14710 mmu:436049 mmu:64337 mmu:66066
- PIK3R3: Original kegg element: gene;10;mmu:18706 mmu:18707 mmu:18708 mmu:18709 mmu:18710 mmu:30955 mmu:320207 mmu:74769
- PLCB4: Original kegg element: gene;11;mmu:18795 mmu:18796 mmu:18797 mmu:18798
- DOCK2: Original kegg element: gene;50;mmu:94176
- BRAF: Original kegg element: gene;48;mmu:109880 mmu:110157
- CCR1: Original kegg element: gene;1;mmu:12145 mmu:12458 mmu:12765 mmu:12766 mmu:12767 mmu:12768 mmu:12769 mmu:12770 mmu:12771 mmu:12772 mmu:12773 mmu:12774 mmu:12775 mmu:12776 mmu:12777 mmu:13051 mmu:227288 mmu:23832 mmu:80901
- CCL15: Original kegg element: gene;2;mmu:100039053 mmu:100039863 mmu:100504977 mmu:14825 mmu:15945 mmu:16963 mmu:17329 mmu:18829 mmu:20290 mmu:20292 mmu:20293 mmu:20295 mmu:20296 mmu:20297 mmu:20299 mmu:20300 mmu:20301 mmu:20302 mmu:20303 mmu:20304 mmu:20305 mmu:20306 mmu:20307 mmu:20308 mmu:20309 mmu:20310 mmu:20311 mmu:20312 mmu:20315 mmu:24047 mmu:541307 mmu:55985 mmu:56066 mmu:56221 mmu:56744 mmu:56838 mmu:57266 mmu:57349 mmu:65956 mmu:66102
- CX3CL1: Original kegg element: gene;2;mmu:100039053 mmu:100039863 mmu:100504977 mmu:14825 mmu:15945 mmu:16963 mmu:17329 mmu:18829 mmu:20290 mmu:20292 mmu:20293 mmu:20295 mmu:20296 mmu:20297 mmu:20299 mmu:20300 mmu:20301 mmu:20302 mmu:20303 mmu:20304 mmu:20305 mmu:20306 mmu:20307 mmu:20308 mmu:20309 mmu:20310 mmu:20311 mmu:20312 mmu:20315 mmu:24047 mmu:541307 mmu:55985 mmu:56066 mmu:56221 mmu:56744 mmu:56838 mmu:57266 mmu:57349 mmu:65956 mmu:66102
- LYN: Original kegg element: gene;7;mmu:12988 mmu:14191 mmu:15162 mmu:17096 mmu:666513